MOLECULAR TARGETED THERAPIES FOR PANCREATIC CANCER
MOLECULAR TARGETED THERAPIES FOR PANCREATIC CANCER. Daniel Borja-Cacho, et al. Am J Surg. ;196(3):430-441. PMC2570700, F1

After EGF binds to its receptor, conformational changes induce the activity of the Tyrosine Kinase domain (TK). This signal is amplified through the PI3K and RAS pathways leading to proliferation of cancer cells and the transcription of signals that favor the aggressiveness, survival and invasiveness. Cetuximab and Matuzumab prevent the binding of EGFR to their ligands. Gefitinib and Erlotinib inhibit the activity of the Tyrosine Kinase Domain. When VEGF binds to its receptor it also induces the formation of a dimer that triggers the activity of the Tyrosine Kinase domain. Through the RAS pathway VEGF increases the proliferation of endothelial cells. Bevacizumab prevents the binding of VEGF to its receptor. Valatinib and Sorafenib are inhibitors of the TK domain of the VEGF receptor. Vandetanib inhibits the TK domain in both VEGF and EGF receptors.
